# Tmem86b (Lysoplasmalogenase TMEM86B, B0BNF0), Rattus norvegicus

Lipid metabolism enzyme curated in SwissLipids (SLP:000000631). Curated reactions: 2.

1. H2O + 1-O-(1Z-alkenyl)-sn-glycero-3-phosphocholine => choline alfoscerate + alpha-CH2-containing aldehyde (RHEA:22545)
2. H2O + 1-O-(alk-1Z-enyl)-sn-glycero-3-phosphoethanolamine => alpha-CH2-containing aldehyde + sn-glycero-3-phosphoethanolamine (RHEA:16906)